EC 4.2.1.149: crotonobetainyl-CoA hydratase (BRENDA)
Reaction: L-carnitinyl-CoA = (E)-4-(trimethylammonio)but-2-enoyl-CoA + H2O
Class: Lyases > Carbon-oxygen lyases > Hydro-lyases
Synonyms: CaiD, carnithine racemase, L-carnityl-CoA dehydratase
BRENDA pathways: butanoate fermentation; carnitine metabolism; tryptophan metabolism
KEGG pathways: Butanoate metabolism; Glyoxylate and dicarboxylate metabolism; Microbial metabolism in diverse environments
MetaCyc pathways: L-carnitine degradation I; acetyl-CoA fermentation to butanoate; ethylmalonyl-CoA pathway; gamma-butyrobetaine degradation III

Protein:
- Proteus sp. [Engemann 2001]
- caiD (P31551); Escherichia coli [Elssner 2001, Eichler 1994]
- caiD (Q8GB17); Proteus sp., Proteus sp. LE138 [Engemann 2005]

Natural substrates and products:
- does not use crotonobetaine as substrate; Escherichia coli [Elssner 2001]
- (E)-4-(trimethylammonio)but-2-enoyl-CoA + H2O <=> L-carnitinyl-CoA (the enzyme is involved in carnitine metabolism); Proteus sp., Proteus sp. LE138 [Engemann 2005]
- crotonobetainyl-CoA + H2O <=> L-carnitinyl-CoA; Escherichia coli [Elssner 2001]
- crotonyl-CoA + H2O -> ?; Escherichia coli [Elssner 2001]
- L-carnitinyl-CoA -> (E)-4-(trimethylammonio)but-2-enoyl-CoA + H2O; Proteus sp., Escherichia coli [Engemann 2001, Eichler 1994]
- L-carnitinyl-CoA <=> crotonobetainyl-CoA + H2O; Escherichia coli [Elssner 2001]

Substrates and products:
- (E)-4-(trimethylammonio)but-2-enoyl-CoA + H2O <=> L-carnitinyl-CoA ((E)-4-(trimethylammonio)but-2-enoyl-CoA i.e. crotonobetainyl-CoA; product: L-carnitinyl-CoA i.e. (3R)-3-hydroxy-4-(trimethylammonio)butanoyl-CoA); Proteus sp., Proteus sp. LE138 [Engemann 2005]
- crotonyl-CoA + H2O -> ? (crotonyl-CoA is hydrated with low efficiency than (E)-4-(trimethylammonio)but-2-enoyl-CoA); Proteus sp., Proteus sp. LE138 [Engemann 2005]

Inhibitors (-):
- acetoacetyl-CoA (0.1 mM, 25% inhibition); Proteus sp. [Engemann 2005]
- acetyl-CoA (0.1 mM, 23% inhibition); Proteus sp. [Engemann 2005]
- butyryl-CoA (0.1 mM, 29% inhibition); Proteus sp. [Engemann 2005]
- CoA (0.1 mM, 29% inhibition); Proteus sp. [Engemann 2005]
- decanoyl-CoA (0.1 mM, 79% inhibition); Proteus sp. [Engemann 2005]
- gamma-butyrobetainyl-CoA (0.1 mM, 27% inhibition, competitive inhibitor); Proteus sp. [Engemann 2005]
- hexanoyl-CoA (0.1 mM, 43% inhibition); Proteus sp. [Engemann 2005]
- palmitoyl-CoA (0.01 mM, 87% inhibition); Proteus sp. [Engemann 2005]
- succinyl-CoA (0.1 mM, 22% inhibition); Proteus sp. [Engemann 2005]

Ki:
- 0.068 mM for gamma-butyrobetainyl-CoA (37°C, pH 7.5); Proteus sp. [Engemann 2005]

KM:
- 0.012 mM for crotonobetainyl-CoA (at pH 7.5 and 37°C); Escherichia coli [Elssner 2001]
- 0.038 mM for crotonyl-CoA (at pH 7.5 and 37°C); Escherichia coli [Elssner 2001]
- 0.043 mM for (E)-4-(trimethylammonio)but-2-enoyl-CoA (37°C, pH 7.5); Proteus sp. [Engemann 2005]
- 0.52 mM for crotonyl-CoA (37°C, pH 7.5); Proteus sp. [Engemann 2005]

Specific activity:
- 3 µmol/min/mg (cell free extract, in 10 mM sodium phosphate buffer (pH 7.8), at 37°C); Proteus sp. [Engemann 2001]
- 450 µmol/min/mg (after 150fold purification, in 10 mM sodium phosphate buffer (pH 7.8), at 37°C); Proteus sp. [Engemann 2001]
- 60.3 µmol/min/mg (cell-free extract, at pH 7.5 and 37°C); Escherichia coli [Elssner 2001]
- 6088 µmol/min/mg (37°C, pH 7.5); Proteus sp. [Engemann 2005]
- 699.9 µmol/min/mg (after 11.6fold purification, at pH 7.5 and 37°C); Escherichia coli [Elssner 2001]

Function:
- physiological function (the enzyme is involved in carnitine metabolism); Proteus sp. [Engemann 2005]

Subunits:
- x * 27000, SDS-PAGE; Escherichia coli [Elssner 2001]
- x * 32329, calculated from amino acid sequence; Escherichia coli [Eichler 1994]
- homodimer (2 * 43600, SDS-PAGE); Proteus sp. [Engemann 2001]
- homotrimer (3 * 40000, SDS-PAGE); Proteus sp. [Engemann 2005]

Molecular weight:
- 27000 Da (x * 27000, SDS-PAGE); Escherichia coli [Elssner 2001]
- 32329 Da (x * 32329, calculated from amino acid sequence); Escherichia coli [Eichler 1994]
- 40000 Da (3 * 40000, SDS-PAGE); Proteus sp. [Engemann 2005]
- 43600 Da (2 * 43600, SDS-PAGE); Proteus sp. [Engemann 2001]
- 84200 Da (gel filtration); Proteus sp. [Engemann 2001]
- 85700 Da (gel filtration); Proteus sp. [Engemann 2005]
- 87000 Da (gel filtration); Escherichia coli [Elssner 2001]
- 91100 Da (calculated from amino acid sequence); Proteus sp. [Engemann 2001]

pI:
- 5 (calculated from amino acid sequence); Proteus sp. [Engemann 2001]

Storage:
- 0 or 20°C, purified enzyme in 50 mM sodium phosphate buffer containing 150 mM NaCl, 48 h, complete loss of activity; Proteus sp. [Engemann 2001]

Cloning:
- expressed in Escherichia coli BL21(DE3) cells; Escherichia coli [Elssner 2001]
- expressed in Escherichia coli strain K38; Escherichia coli [Eichler 1994]

Purification:
- ammonium sulfate precipitation, phenyl-Sepharose column chromatography, Resource Q column chromatography, and Superose 12HR gel filtration; Proteus sp. [Engemann 2001]
- DEAE-Sepharose column chromatography and Resource Q column chromatography; Escherichia coli [Elssner 2001]

Names used:
- CaiD; Proteus sp., Escherichia coli [Engemann 2005, Engemann 2001, Elssner 2001, Eichler 1994]
- carnithine racemase; Escherichia coli [Eichler 1994]
- L-carnityl-CoA dehydratase; Proteus sp. [Engemann 2005]

References:
[Engemann 2005] Engemann, C.; Elssner, T.; Pfeifer, S.; Krumbholz, C.; Maier, T.; Kleber, H.P. Identification and functional characterisation of genes and corresponding enzymes involved in carnitine metabolism of Proteus sp. (2005), Arch. Microbiol., 183, 176-189.
[Engemann 2001] Engemann, C.; Elssner, T.; Kleber, H.P. Biotransformation of crotonobetaine to L(-)-carnitine in Proteus sp. (2001), Arch. Microbiol., 175, 353-359.
[Elssner 2001] Elssner, T.; Engemann, C.; Baumgart, K.; Kleber, H.P. Involvement of coenzyme A esters and two new enzymes, an enoyl-CoA hydratase and a CoA-transferase, in the hydration of crotonobetaine to L-carnitine by Escherichia coli (2001), Biochemistry, 40, 11140-11148.
[Eichler 1994] Eichler, K.; Bourgis, F.; Buchet, A.; Kleber, H.P.; Mandrand-Berthelot, M.A. Molecular characterization of the cai operon necessary for carnitine metabolism in Escherichia coli (1994), Mol. Microbiol., 13, 775-786.